AFF1: innate immunity interactions
Curated in InnateDB. Organism: Homo sapiens.

AFF1 interacts with EGR1 (physical association; AFF1 dna). chromatin immunoprecipitation array, monocyte, peripheral blood, PMID 19374776